SCGB3A2: innate immunity interactions
Curated in InnateDB. Organism: Homo sapiens.

- NKX2-1 physically associates with SCGB3A2 promoter (physical association). chromatin immunoprecipitation assay, epithelial cell, lung adenocarcinoma cell line, PMID 15485815
- NKX2-1 physically associates with SCGB3A2 promoter (physical association). electrophoretic mobility supershift assay, epithelial cell, lung adenocarcinoma cell line, PMID 15485815
- SCGB3A2 physically associates with MARCO (physical association). phage display, monocyte, histiocytic lymphoma cell, PMID 12847263